A KEGG ortholog group

[Pathways]
Staphylococcus aureus infection (map05150)

The ortholog described above: immunoglobulin G-binding protein A
KEGG ortholog K14196
Symbol: spa

[Cross-references]
GO: 0019864

[References]
Atkins KL et al. S. aureus IgG-binding proteins SpA and Sbi: host specificity and mechanisms of immune complex formation. Mol Immunol 45:1600-11 (2008) doi:10.1016/j.molimm.2007.10.021
Silverman GJ and Goodyear CS. Confounding B-cell defences: lessons from a staphylococcal superantigen. Nat Rev Immunol 6:465-75 (2006) doi:10.1038/nri1853
Goodyear CS and Silverman GJ. Staphylococcal toxin induced preferential and prolonged in vivo deletion of innate-like B lymphocytes. Proc Natl Acad Sci U S A 101:11392-7 (2004) doi:10.1073/pnas.0404382101
Sato S and Fersht AR. Searching for multiple folding pathways of a nearly symmetrical protein: temperature dependent phi-value analysis of the B domain of protein A. J Mol Biol 372:254-67 (2007) doi:10.1016/j.jmb.2007.06.043
